A compound

[Properties]
  Formula: C4H9NO
  Exact mass: 87.0684
  Mol weight: 87.12

The compound described above: N,N-Dimethylacetamide
KEGG compound C20339

[Cross-references]
  CAS: 127-19-5
  PubChem: 163312077
  ChEBI: 84254
  PDB-CCD: 5Y9[PDBj]
